Automatic matches of the figure's words to Mus musculus gene names (unchecked): It, lg, 10T, oh, Kmo

Caption: Brief overview of the tryptophan metabolic pathway with box plots included showing metabolites detected here and significantly altered by culture with inflammatory cytokines (blue rectangles). Metabolites significantly increased are shown in bold red, those significantly decreased in bold green color; the notation of the box plots is the same as used before in or . The large changes in kynurenine and kynurenate are associated with significant increases in tryptophan intermediates 3-indoxyl sulfate and indolelactate as well as with concomitant loss of several nicotinamide intermediates suggesting that inflammatory conditions perturb tryptophan metabolism to favor the indole and kynurenine axes.
Paper: A Metabolomics Study of the Effects of Inflammation, Hypoxia, and High Glucose on Isolated Human Pancreatic Islets. Marta Garcia-Contreras, et al. J Proteome Res. ;16(6):2294-2306. PMC5557342, F5
Pathway figure: Brief overview of the tryptophan metabolic pathway with box plots included showing metabolites detected here and significantly altered by culture with inflammatory cytokines (blue rectangles)
